# Pcdha7-Pcdhga3 complex

Organism: Mus musculus
Source: CORUM
Cell line: brain
Purification: coimmunoprecipitation
Reference: PMID 15347688

The interactions between CNR/Pcdhalpha and Pcdhgamma regulate their surface expression and contribute to the combinatorial diversity of cell recognition proteins in the brain.

Subunits (2):
- Pcdhga3 (protocadherin gamma subfamily A, 3): Protein Pcdhga3 
- Pcdha7 (protocadherin alpha 7): Protocadherin alpha-7

Functions: intracellular protein transport; protein targeting; protein transport; protein localization; cell adhesion
